apoptotic signaling in response to dna damage

Organism: Homo sapiens
Source: BioCarta (as imported by the Pathway Interaction Database) chemicalpathway

Outcomes:
- apoptosis: activated by: Apoptotic Caspase Substrates (cleaved)
- apoptosis: activated by: Caspase 7 (active) (CASP7)
- apoptosis: activated by: Caspase 6 (active) (CASP6)
- apoptosis: activated by: Caspase 3 (active) (CASP3)

Steps (the source gives no order; links and order are inferred where one step's product is used by another):

(1)
Inputs: ATM
Outputs: ATM {active}
Activated by: the process response to DNA damage stimulus
Next: step 2

(2)
Inputs: p53 (TP53)
Outputs: p53 (TP53) {active} [nucleus]
Catalysed by: ATM {active}
Next: step 3

(3) Gene expression
Product: BAX
Location: nucleus
Activated by: p53 (TP53) {active}
Next: step 4

(4) Transport
Inputs: BAX [nucleus]
Outputs: BAX [cytoplasm]
Next: step 13

(5)
Inputs: Apaf-1/Caspase 9
Outputs: Apaf-1/Caspase 9 {active}
Catalysed by: cytochrome C (CYCS) [cytoplasm]
Where:
  Apaf-1/Caspase 9 = complex of Caspase 9 (CASP9), Apaf-1 (APAF1)
  Apaf-1/Caspase 9 {active} = complex of Caspase 9 (CASP9), Apaf-1 (APAF1)
Next: step 6, step 8, step 10

(6)
Inputs: Caspase 7 (CASP7)
Outputs: Caspase 7 (active) (CASP7)
Catalysed by: Apaf-1/Caspase 9 {active}
Next: step 7, apoptosis

(7)
Inputs: Apoptotic Caspase Substrates
Outputs: Apoptotic Caspase Substrates (cleaved)
Catalysed by: Caspase 7 (active) (CASP7)
Next: apoptosis

(8)
Inputs: Caspase 6 (CASP6)
Outputs: Caspase 6 (active) (CASP6)
Catalysed by: Apaf-1/Caspase 9 {active}
Next: step 9, apoptosis

(9)
Inputs: Apoptotic Caspase Substrates
Outputs: Apoptotic Caspase Substrates (cleaved)
Catalysed by: Caspase 6 (active) (CASP6)
Next: apoptosis

(10)
Inputs: Caspase 3 (CASP3)
Outputs: Caspase 3 (active) (CASP3)
Catalysed by: Apaf-1/Caspase 9 {active}
Next: step 11, apoptosis

(11)
Inputs: Apoptotic Caspase Substrates
Outputs: Apoptotic Caspase Substrates (cleaved)
Catalysed by: Caspase 3 (active) (CASP3)
Next: apoptosis

(12)
Inputs: BID
Outputs: tBID
Activated by: the process response to radiation
Next: step 13

(13)
Inputs: BAX [cytoplasm]
Outputs: BAX {active}
Catalysed by: tBID
Next: step 14, step 15

(14) Transport
Inputs: cytochrome C (CYCS)
Outputs: cytochrome C (CYCS) [cytoplasm]
Catalysed by: BAX {active}

(15) Complex assembly
Inputs: BCL-2 (BCL2) + BAX {active} + BCL-XL (BCL2L1)
Outputs: BAX/BCL-2/BCL-XL
Where:
  BAX/BCL-2/BCL-XL = complex of BCL-2 (BCL2), BCL-XL (BCL2L1), BAX

(16) Transport
Inputs: cytochrome C (CYCS)
Outputs: cytochrome C (CYCS) [cytoplasm]
Inhibitors (-): BCL-XL (BCL2L1)

(17) Transport
Inputs: cytochrome C (CYCS)
Outputs: cytochrome C (CYCS) [cytoplasm]
Inhibitors (-): BCL-2 (BCL2)

(18) Transport
Inputs: cytochrome C (CYCS)
Outputs: cytochrome C (CYCS) [cytoplasm]
Catalysed by: BAD

(19)
Inputs: BAD
Outputs: BAD {inactive}
Catalysed by: AKT (AKT1) {active}

(20)
Inputs: Apaf-1/Caspase 9
Outputs: Apaf-1/Caspase 9 {inactive}
Catalysed by: AKT (AKT1) {active}
Where:
  Apaf-1/Caspase 9 {inactive} = complex of Caspase 9 (CASP9), Apaf-1 (APAF1)

Participating genes (14): AKT1, APAF1, ATM, BAD, BAX, BCL2, BCL2L1, BID, CASP3, CASP6, CASP7, CASP9, CYCS, TP53